Iron
Acanthogobius hasta, Comparative Toxicogenomics Database, MeSH D007501

Iron results in decreased expression of mRNA:
- ACACA, FASN, PGD, SREBF1 (PMID 28411055)

Iron affects the expression of mRNA:
- G6PD, MEN, PPARA, PPARG (PMID 28411055)

Iron results in increased expression of mRNA:
- ACACB, CPT1A, LIPEA (PMID 28411055)

Iron results in decreased activity of protein:
- FASN, G6PD, PGD (PMID 28411055)

Interactions in context:
- fatostatin promotes the reaction [Iron results in decreased expression of ACACA mRNA] (PMID 28411055)
- GW 6471 inhibits the reaction [Iron results in decreased expression of ACACA mRNA] (PMID 28411055)
- Troglitazone inhibits the reaction [Iron results in decreased expression of ACACA mRNA] (PMID 28411055)
- fatostatin inhibits the reaction [Iron results in increased expression of ACACB mRNA] (PMID 28411055)
- [Iron co-treated with Troglitazone] results in increased expression of ACACB mRNA (PMID 28411055)
- fatostatin promotes the reaction [Iron results in increased expression of CPT1A mRNA] (PMID 28411055)
- GW 6471 inhibits the reaction [Iron results in increased expression of CPT1A mRNA] (PMID 28411055)
- Troglitazone inhibits the reaction [Iron results in increased expression of CPT1A mRNA] (PMID 28411055)
- fatostatin promotes the reaction [Iron results in decreased expression of FASN mRNA] (PMID 28411055)
- GW 6471 inhibits the reaction [Iron results in decreased expression of FASN mRNA] (PMID 28411055)
- Troglitazone inhibits the reaction [Iron results in decreased expression of FASN mRNA] (PMID 28411055)
- fatostatin affects the reaction [Iron affects the expression of G6PD mRNA] (PMID 28411055)
- GW 6471 affects the reaction [Iron affects the expression of G6PD mRNA] (PMID 28411055)
- Troglitazone affects the reaction [Iron affects the expression of G6PD mRNA] (PMID 28411055)
- fatostatin promotes the reaction [Iron results in increased expression of LIPEA mRNA] (PMID 28411055)
- GW 6471 inhibits the reaction [Iron results in increased expression of LIPEA mRNA] (PMID 28411055)
- fatostatin affects the reaction [Iron affects the expression of MEN mRNA] (PMID 28411055)
- GW 6471 affects the reaction [Iron affects the expression of MEN mRNA] (PMID 28411055)
- Troglitazone affects the reaction [Iron affects the expression of MEN mRNA] (PMID 28411055)
- GW 6471 inhibits the reaction [Iron results in decreased expression of PGD mRNA] (PMID 28411055)
- GW 6471 affects the reaction [Iron affects the expression of PPARA mRNA] (PMID 28411055)
- Troglitazone affects the reaction [Iron affects the expression of PPARG mRNA] (PMID 28411055)
- fatostatin promotes the reaction [Iron results in decreased expression of SREBF1 mRNA] (PMID 28411055)

Effects on cell and tissue processes:
- Iron results in decreased isocitrate dehydrogenase [NAD(P)+] activity, in Liver (PMID 28411055)
- Iron results in decreased lipid biosynthetic process, in Liver (PMID 28411055)
- Iron results in decreased lipid droplet formation, in Liver (PMID 28411055)
